MNXR159254: 2-lysophosphatidylcholine O-acyl transferase (20:5(5Z,8Z,11Z,14Z,17Z)/18:1(9Z))

Reaction: 1-20:5(5Z,8Z,11Z,14Z,17Z)-2-lysophosphatidylcholine (MNXM1091654) + (9Z)-octadecenoyl-CoA (MNXM1364155) = Phosphatidylcholine(20:5(5Z,8Z,11Z,14Z,17Z)/18:1(9Z)) (MNXM1093798) + CoA (MNXM727276)
Not balanced or not checked.
Compounds:
- 1-20:5(5Z,8Z,11Z,14Z,17Z)-2-lysophosphatidylcholine (MNXM1091654; biggM:1agpc205)
- (9Z)-octadecenoyl-CoA (MNXM1364155; chebi:57387), C39H64N7O17P3S, charge -4, SMILES CCCCCCCC/C=C\CCCCCCCC(=O)SCCNC(=O)CCNC(=O)[C@H](O)C(C)(C)COP(=O)([O-])OP(=O)([O-])OC[C@H]1O[C@@H](N2C=NC3=C2N=CN=C3N)[C@H](O)[C@@H]1OP(=O)([O-])[O-]
- Phosphatidylcholine(20:5(5Z,8Z,11Z,14Z,17Z)/18:1(9Z)) (MNXM1093798; biggM:pc205n31819Z)
- CoA (MNXM727276; chebi:57287), C21H32N7O16P3S, charge -4, SMILES CC(C)(COP(=O)([O-])OP(=O)([O-])OC[C@H]1O[C@@H](N2C=NC3=C2N=CN=C3N)[C@H](O)[C@@H]1OP(=O)([O-])[O-])[C@@H](O)C(=O)NCCC(=O)NCCS

The same reaction in each source database:
- BiGG LPCAT_EPA_OLE_sn2_c (2-lysophosphatidylcholine O-acyl transferase (20:5(5Z,8Z,11Z,14Z,17Z)/18:1(9Z))): Coenzyme A + Phosphatidylcholine(20:5(5Z,8Z,11Z,14Z,17Z)/18:1(9Z)) = Octadecenoyl-CoA (n-C18:1CoA) + 1-20:5(5Z,8Z,11Z,14Z,17Z)-2-lysophosphatidylcholine
